Category: Osteosarcoma
Organism: Homo sapiens
Source: CPAD, cancer

Members (62):
1. AURKB, BAP1, BTG2, BZW2, CCN1, CD151, CDKN2A, CLCN3, CLU, CNOT1, CXCL12, CXCL8, CXCR4, CXCR6, DKK3, EFEMP1, EFEMP2, FASN, FOXO1, GAS1, GDF2, HELQ, ID1, IFNA13, IL32, ING1, IRX2, KCNH1, KCNH2, KISS1, LGALS1, LMNA, MACC1, MAPK7, MIF, MYC, NELL1, PHLDA2, PLAAT3, PLCE1, PRKDC, PTK2, RASSF1, RASSF4, SCARA5, SLC16A1, SLC3A2, SOST, SPOCK1, SPON1
2. TGFA, TGFB1, TNFAIP1, TP53, TRABD2B, TRAF4, TRIM14, UBE2T, VCP, VEGFA, WT1, XRCC6